A glycan

[Properties]
- Mass: 906.8 (Cer)
- Composition: (Glc)2 (Neu5Ac)2 (Cer)1

The glycan described above: (Glc)2 (Neu5Ac)2 (Cer)1
KEGG glycan G05473

[Cross-references]
- CCSD
- GlyTouCan: G92016HM
- JCGGDB: JCGG-STR024495
